GPR63 (G protein-coupled receptor 63)
Signalling relations curated in SPIKE. Organism: Homo sapiens.

Interacts with: FYN [PMID 17474147]; SLK [PMID 17474147]